Pathway figure: Model showing the relationship between HPV-induced replication stress, activation of the ATR/Chk1/E2F1 signaling pathway, RRM2 accumulation and productive viral replication
Paper: HPV31 Utilizes the ATR-Chk1 Pathway to Maintain Elevated RRM2 Levels and a Replication-Competent Environment in Differentiating Keratinocytes. Daniel C. Anacker, et al. Virology. ;499:383-396. PMC5102796, F8
Possible Homo sapiens genes, matched automatically to the figure's text: ATR, E2F1, RRM2
Possible Mus musculus genes, matched automatically to the figure's text: Atr, E2f1, Rrm2
